MNXR185142: trans-methoxy-C60-meroacyl-[acp] synthetase

Reaction: a trans-methoxy-C60-meroacyl-adenylate + diphosphate + ACP = a 18-trans-cyclopropyl-37-methoxy-20,38-dimethyl-C60-meroacyl-[acp] + ATP + H2O
Not balanced or not checked.
Compounds:
- a trans-methoxy-C60-meroacyl-adenylate (MNXM11197; metacycM:CPD1G-252), C70H129N5O9P, charge -1, SMILES CCCCCCCCCCCCCCCCCCC(C)C(CCCCCCCCCCCCCCCC(C)C1CC1CCCCCCCCCCCCCCCCCC(=O)OP(=O)([O-])OC[C@H]1O[C@@H](N2C=NC3=C(N)N=CN=C32)[C@H](O)[C@@H]1O)OC
- diphosphate (MNXM11; chebi:33019), HO7P2, charge -3, SMILES [H]OP(=O)([O-])OP(=O)([O-])[O-]
- ACP (MNXM740696; seedM:cpd11493)
- a 18-trans-cyclopropyl-37-methoxy-20,38-dimethyl-C60-meroacyl-[acp] (MNXM13060; metacycM:trans-18-CP-37-Mex-38-Me-C60-ACPs), C74H141N3O10PS*2, charge -1, SMILES [*]N[C@@H](COP(=O)([O-])OCC(C)(C)[C@@H](O)C(=O)NCCC(=O)NCCSC(=O)CCCCCCCCCCCCCCCCC[C@H]1C[C@@H]1C(C)CCCCCCCCCCCCCCCC(OC)C(C)CCCCCCCCCCCCCCCCCC)C([*])=O
- ATP (MNXM3; chebi:30616), C10H12N5O13P3, charge -4, SMILES NC1=NC=NC2=C1N=CN2[C@@H]1O[C@H](COP(=O)([O-])OP(=O)([O-])OP(=O)([O-])[O-])[C@@H](O)[C@H]1O
- H2O (WATER; mnx:WATER), H2O, charge 0, SMILES [H]O[H]

The same reaction in each source database:
- ModelSEED rxn43424 (trans-methoxy-C60-meroacyl-[acp] synthetase): H2O + ATP + a trans-methoxy-C60-meroacyl-[acp] = PPi + ACP + CPD1G-252
